MNXR132498: kynurenine--oxoglutarate transaminase

Reaction: Unknown + 4-(2-aminophenyl)-2,4-dioxobutanoate = 2-oxobutanoate + L-kynurenine
Not balanced or not checked.
EC numbers: 2.6.1.7 (kynurenine--oxoglutarate transaminase)

The same reaction in each source database:
- SABIO-RK 13960: 2-Oxobutyrate + L-Kynurenine = Unknown + 4-(2-Aminophenyl)-2,4-dioxobutanoate
